MNXR166438: quinoline 2-oxidoreductase

Reaction: AH2 (MNXM1105763) + quinoline-2,8-diol (MNXM2863) = A (MNXM35) + quinolin-8-ol (MNXM7731) + H2O (WATER)
Not balanced or not checked.
Compounds:
- AH2 (MNXM1105763; chebi:17499), H4*, charge 0, SMILES [H][*]([H])([H])[H]
- quinoline-2,8-diol (MNXM2863; chebi:17715), C9H7NO2, charge 0, SMILES OC1=NC2=C(O)C=CC=C2C=C1
- A (MNXM35; chebi:13193), H4*, charge 0, SMILES [H][*]([H])([H])[H]
- quinolin-8-ol (MNXM7731; chebi:48981), C9H7NO, charge 0, SMILES OC1=CC=CC2=C1N=CC=C2
- H2O (WATER; mnx:WATER), H2O, charge 0, SMILES [H]O[H]
EC numbers: 1.3.99.17 (quinoline 2-oxidoreductase)

The same reaction in each source database:
- Rhea 25924: quinolin-8-ol + A + H2O = 8-hydroxyquinolin-2(1H)-one + AH2
